Inhibition, Liver regeneration leads to Non-alcoholic fatty liver disease
Key event relationship 3587, AOP-Wiki
Upstream event: Inhibition, Liver regeneration
Downstream event: Non-alcoholic fatty liver disease

Part of:
- DBDPE-induced DNA damage increase in liver leading to Non-alcoholic fatty liver disease via liver steatosis and inhibition of regeneration (AOP 591)